ergosterol biosynthesis II

Organisms with evidence: Prototheca wickerhamii, Saccharomyces cerevisiae, Homo sapiens, Chlamydomonas reinhardtii
Source: MetaCyc

Steps:
1. S-adenosyl-L-methionine + cycloartenol => S-adenosyl-L-homocysteine + cyclolaudenol + H+ (EC 2.1.1.142; 2.1.1.142-RXN)
   enzyme: cycloartenol 24-C-methyltransferase, gene not recorded (protein cycloartenol 24-C-methyltransferase monomer)
   enzyme: cycloartenol 24-C-methyltransferase [Prototheca wickerhamii], encoded by SMT
2. cyclolaudenol + 6 ferrocytochrome b5 + 3 oxygen + 5 H+ => 4β-carboxycyclolaudenol + 6 ferricytochrome b5 + 4 H2O (EC 1.14.18.-; RXN-13879)
   no enzyme is linked to this step in the database
3. 4β-carboxycyclolaudenol + H+ => 4α, 14α-dimethyl ergosta-8,25(27)-dienol + CO2 (EC 4.4.1.-; RXN-20411)
   no enzyme is linked to this step in the database
4. 4α, 14α-dimethyl ergosta-8,25(27)-dienol + 3 oxygen + 3 reduced [NADPH-hemoprotein reductase] => 4α-methyl ergosta-8,14,25(27)-trienol + formate + 3 oxidized [NADPH-hemoprotein reductase] + 4 H2O + H+ (EC 1.14.14.154; RXN-20445)
   enzyme: Lanosterol 14-alpha demethylase CYP51 [Saccharomyces cerevisiae], encoded by ERG11 (YHR007C); located in plasma membrane (sensu Fungi)
   enzyme: Lanosterol 14-alpha demethylase [Homo sapiens], encoded by CYP51A1 (Q16850); located in endoplasmic reticulum
5. 4α-methyl ergosta-8,14,25(27)-trienol + NADPH + H+ => 4α-methyl ergosta-8,25(27)-dienol + NADP+ (EC 1.3.1.70; RXN-20446)
   no enzyme is linked to this step in the database
6. 4α-methyl ergosta-8,25(27)-dienol + 6 ferrocytochrome b5 + 3 oxygen + 5 H+ => 4α-carboxy-ergosta-8,25(27)-dienol + 6 ferricytochrome b5 + 4 H2O (RXN-20414)
   no enzyme is linked to this step in the database
7. 4α-carboxy-ergosta-8,25(27)-dienol + H+ => ergosta-8,25(27)-dienol + CO2 (EC 4.1.1.-; RXN-20412)
   no enzyme is linked to this step in the database
8. ergosta-8,25(27)-dienol => ergosta-7,25(27)-dienol (EC 5.3.3.-; RXN-13881)
   no enzyme is linked to this step in the database
9. ergosta-7,25(27)-dienol + H+ + NADPH => ergost-7-enol + NADP+ (EC 1.3.1.-; RXN-13882)
   no enzyme is linked to this step in the database
10. ergost-7-enol + 2 ferrocytochrome b5 + oxygen + 2 H+ => ergosta-5,7-dienol + 2 ferricytochrome b5 + 2 H2O (EC 1.14.19.20; RXN-13883)
   enzyme: ergost-7-enol C-5 desaturase [Chlamydomonas reinhardtii], encoded by ERG3 (A8JFB0)
11. ergosta-5,7-dienol + NADP+ => ergosterol + NADPH + H+ (EC 1.3.1.-; RXN-13884)
   no enzyme is linked to this step in the database

Genes (4): SMT, ERG11, CYP51A1, ERG3

Identifier: PWY-7154
Synonyms: ergosterol biosynthesis II (Chlamydomonas); ergosterol biosynthesis II (green algae)
Pathway class: Ergosterol Biosynthesis
Part of: superpathway of ergosterol biosynthesis II
Linked pathways: (3S)-2,3-epoxy-2,3-dihydrosqualene -> epoxysqualene biosynthesis
Expected taxonomic range: Chlorophyta
